Protein: ABI3 (ABI family member 3)
Species: Homo sapiens
Database: PhosphoSitePlus regulatory sites
Protein type: Adaptor/scaffold
UniProt: Q9P2A4

Modified sites with a known effect (3):
- S213 phosphorylation: SSAFSLAsAGSAEGV | function: protein stabilization; molecular association, regulation | process: carcinogenesis, induced; cell motility, induced | protein binding: FAT10 (induced) | PMID 36926204
- S216 phosphorylation: FSLASAGsAEGVGGA | function: protein stabilization; molecular association, regulation | process: carcinogenesis, induced; cell motility, induced | protein binding: FAT10 (induced) | PMID 36926204
- S342 phosphorylation: ICVTRRYsDGWCEGV | domain SH3_9 | function: molecular association, regulation | protein binding: WAVE2 (disrupted); CYFIP1 (disrupted) | PMID 28978070
